Relations of Homo sapiens NAGA in Recon X, through Pathway Commons
The pairs below are inferred automatically from reactions and complexes. Any citations are for those, not for the pair itself.

NAGA controls consumption of Tn antigen [PMID 2174888, 2551294]; UDP(3-) [PMID 2174888, 2551294].
NAGA controls production of N-acetyl-beta-D-galactosaminyl-(1->3)-alpha-D-galactosyl-(1->4)-beta-D-galactosyl-(1->4)-beta-D-glucosylceramide [PMID 2174888, 2551294]; UDP-N-acetyl-D-galactosamine(2-) [PMID 2174888, 2551294].